3-hydroxybutyryl-CoA dehydrogenase
Rhea reaction RHEA:16197

Enzyme classification: EC 1.1.1.157, 3-hydroxybutyryl-CoA dehydrogenase
Equation: (3S)-3-hydroxybutanoyl-CoA + NADP(+) = acetoacetyl-CoA + NADPH + H(+)
Left side:
- (3S)-3-hydroxybutanoyl-CoA [(S)-3-hydroxybutanoyl-CoA(4−)]: CHEBI:57316; formula C25H38N7O18P3S, charge -4; SMILES C[C@H](O)CC(=O)SCCNC(=O)CCNC(=O)[C@H](O)C(C)(C)COP(=O)([O-])OP(=O)([O-])OC[C@H]1O[C@@H](n2cnc3c(N)ncnc32)[C@H](O)[C@@H]1OP(=O)([O-])[O-]
- NADP(+) [NADP(3−)]: CHEBI:58349; formula C21H25N7O17P3, charge -3; SMILES NC(=O)c1ccc[n+]([C@@H]2O[C@H](COP(=O)([O-])OP(=O)([O-])OC[C@H]3O[C@@H](n4cnc5c(N)ncnc54)[C@H](OP(=O)([O-])[O-])[C@@H]3O)[C@@H](O)[C@H]2O)c1
Right side:
- acetoacetyl-CoA [acetoacetyl-CoA(4−)]: CHEBI:57286; formula C25H36N7O18P3S, charge -4; SMILES CC(=O)CC(=O)SCCNC(=O)CCNC(=O)[C@H](O)C(C)(C)COP(=O)([O-])OP(=O)([O-])OC[C@H]1O[C@@H](n2cnc3c(N)ncnc32)[C@H](O)[C@@H]1OP(=O)([O-])[O-]
- NADPH [NADPH(4−)]: CHEBI:57783; formula C21H26N7O17P3, charge -4; SMILES NC(=O)C1=CN([C@@H]2O[C@H](COP(=O)([O-])OP(=O)([O-])OC[C@H]3O[C@@H](n4cnc5c(N)ncnc54)[C@H](OP(=O)([O-])[O-])[C@@H]3O)[C@@H](O)[C@H]2O)C=CC1
- H(+) [hydron]: CHEBI:15378; formula H, charge 1; SMILES [H+]
Reaction SMILES (left to right): C[C@H](O)CC(=O)SCCNC(=O)CCNC(=O)[C@H](O)C(C)(C)COP(=O)([O-])OP(=O)([O-])OC[C@H]1O[C@@H](N2C=NC3=C2N=CN=C3N)[C@H](O)[C@@H]1OP(=O)([O-])[O-].NC(=O)C1=CC=C[N+]([C@@H]2O[C@H](COP(=O)([O-])OP(=O)([O-])OC[C@H]3O[C@@H](N4C=NC5=C4N=CN=C5N)[C@H](OP(=O)([O-])[O-])[C@@H]3O)[C@@H](O)[C@H]2O)=C1>>CC(=O)CC(=O)SCCNC(=O)CCNC(=O)[C@H](O)C(C)(C)COP(=O)([O-])OP(=O)([O-])OC[C@H]1O[C@@H](N2C=NC3=C2N=CN=C3N)[C@H](O)[C@@H]1OP(=O)([O-])[O-].NC(=O)C1=CN([C@@H]2O[C@H](COP(=O)([O-])OP(=O)([O-])OC[C@H]3O[C@@H](N4C=NC5=C4N=CN=C5N)[C@H](OP(=O)([O-])[O-])[C@@H]3O)[C@@H](O)[C@H]2O)C=CC1.[H+]
Status: approved, chemically balanced.
Gene Ontology function: GO:0008691 3-hydroxybutyryl-CoA dehydrogenase activity
Cross-references: MetaCyc 3-HYDROXYBUTYRYL-COA-DEHYDROGENASE-RXN; KEGG R01976

Enzymes curated in Swiss-Prot (9 proteins, 9 organisms):
- Clostridium acetobutylicum (strain ATCC 824 / DSM 792 / JCM 1419 / IAM 19013 / LMG 5710 / NBRC 13948 / NRRL B-527 / VKM B-1787 / 2291 / W): hbd, 3-hydroxybutyryl-CoA dehydrogenase (P52041; experimental; PMID:8655474)
- Mycobacterium tuberculosis (strain ATCC 25618 / H37Rv): fadB2, 3-hydroxybutyryl-CoA dehydrogenase (P9WNP7; physiological direction right-to-left; experimental; PMID:20378648)
- Bacillus subtilis (strain 168): mmgB, Probable 3-hydroxybutyryl-CoA dehydrogenase (P45856)
- Bradyrhizobium diazoefficiens (strain JCM 10833 / BCRC 13528 / IAM 13628 / NBRC 14792 / USDA 110): hbdA, 3-hydroxybutyryl-CoA dehydrogenase (Q45223)
- Clostridioides difficile (Peptoclostridium difficile): hbd, 3-hydroxybutyryl-CoA dehydrogenase (P45364)
- Clostridium pasteurianum: hbd, 3-hydroxybutyryl-CoA dehydrogenase (P81343)
- Deinococcus radiodurans (strain ATCC 13939 / DSM 20539 / JCM 16871 / CCUG 27074 / LMG 4051 / NBRC 15346 / NCIMB 9279 / VKM B-1422 / R1): hbd, Probable 3-hydroxybutyryl-CoA dehydrogenase (Q9RVG1)
- Mycobacterium tuberculosis (strain CDC 1551 / Oshkosh): fadB2, 3-hydroxybutyryl-CoA dehydrogenase (P9WNP6; by similarity)
- Thermoanaerobacterium thermosaccharolyticum (strain ATCC 7956 / DSM 571 / NCIMB 9385 / NCA 3814 / NCTC 13789 / WDCM 00135 / 2032) (Clostridium thermosaccharolyticum): hbd, 3-hydroxybutyryl-CoA dehydrogenase (P77851)

Literature: PMID:8655474, PMID:20378648, PMID:4405720
